Organism: Homo sapiens

Regulation collected from pathway and interaction resources:
1. Binding partners, no direction known: CINP [SPIKE; PMID 19889979]; MCM7 [SPIKE; PMID 15210935]

Intercellular roles and location: intracellular

Target: ATR+ATRIP
Identifier: complex of Q13535_Q8WXE1